Reaction catalysed:
- N(omega)-methyl-L-arginine + 2 NADH + 3 O2 + H(+) = N(delta)-hydroxy-N(omega)-methyl-N(omega)-nitroso-L-citrulline + 2 NAD(+) + 3 H2O
Rhea reactions: N(omega)-methyl-L-arginine + 2 NADH + 3 O2 + H(+) = N(delta)-hydroxy-N(omega)-methyl-N(omega)-nitroso-L-citrulline + 2 NAD(+) + 3 H2O (RHEA:69052)
Cofactors recorded on its proteins: Fe(2+) (1)
Pathways recorded on its proteins:
- Antibiotic biosynthesis (1)

Swiss-Prot proteins (1 in 1 organisms):
- Streptomyces achromogenes subsp. streptozoticus: sznF (A0A411MR89)

This is EC 1.14.13.250, nitrosourea synthase.
Class: Oxidoreductases (EC 1.-.-.-) > Acting on paired donors, with incorporation or reduction of molecular oxygen. The oxygen incorporated need not be derived from O2 (EC 1.14.-.-) > With NADH or NADPH as one donor, and incorporation of one atom of oxygen (EC 1.14.13.-)
Comments:
- The enzyme, characterized from the bacterium Streptomyces achromogenes subsp. streptozoticus, catalyzes a complex multi-step reaction during the biosynthesis of the glucosamine-nitrosourea antibiotic streptozotocin.
- The overall reaction is an oxidative rearrangement of the guanidine group of N(omega)-methyl-L-arginine, generating an N-nitrosourea product.
- The enzyme hydroxylates its substrate at the N(delta) position, followed by a second hydroxylation at the N(omega)' position. It then catalyzes an oxidative rearrangement to form N(delta)-hydroxy-N(omega)-methyl-N(omega)-nitroso-L-citrulline.
- This product is unstable, and degrades non-enzymically into nitric oxide and the denitrosated product N(delta)-hydroxy-N(omega)-methyl-L-citrulline.
- The enzyme contains two active sites, each of which utilizes a different iron-containing cofactor.
